# CSK (C-terminal Src kinase)

Organism: Homo sapiens
Source: PhosphoSitePlus regulatory sites

Modified sites with a known effect (1):
- S364 phosphorylation: ALREKKFsTKSDVWS | domain PK_Tyr_Ser-Thr | function: phosphorylation; enzymatic activity, induced | protein binding: PKACA (induced) | note: In vitro the presence of SH3 domain of CSK  greatly increases phosphotransferase activity of CSK. PKA mediated phosphorylation of S364 is independent of SH3 domain. | PMID 11181701; 12600271

Protein type: EC 2.7.10.2; KINASE; Kinase, protein; Protein kinase, TK; Protein kinase, tyrosine (non-receptor)
UniProt: P41240
